Curated chemical-gene interactions, Comparative Toxicogenomics Database
Organism: Rattus norvegicus

The compound results in increased expression of mRNA:
- Fdft1, Fdps, Idi1, Lss, Sqle (PMID 18325729)

The compound results in decreased expression of mRNA:
- Asic1 (PMID 17323179)

The compound results in decreased activity of protein:
- Fdps (PMID 18325729)

The compound results in decreased expression of protein:
- Fos (PMID 17323179)

The compound results in increased activity of protein:
- Pon1 (PMID 27387541)

The compound results in increased phosphorylation of protein:
- Smad3 (PMID 28871336)

The compound results in increased expression of protein:
- Tgfb1 (PMID 28871336)

Interactions in context:
- the compound inhibits the reaction [Dopamine results in decreased expression of HIF1A protein] (PMID 25818600)
- [the compound results in increased activity of PON1 protein] which results in increased metabolism of phenyl acetate (PMID 27387541)
- [Alendronate co-treated with the compound] results in increased expression of TGFB1 protein (PMID 18504149)

Effects on cell and tissue processes:
- the compound inhibits the reaction [Dopamine results in decreased cell population proliferation], in Brain, Neuroglia, Cell Line, Tumor (PMID 25818600)
- the compound results in increased positive regulation of collagen biosynthetic process, in Kidney, Epithelial Cells, Cell Line (PMID 28871336)

Compound: Zoledronic Acid (MeSH D000077211)
